Reaction: palmitate:holo-[(hydroxy)phthioceranic acid synthase] ligase
KEGG reaction R12393

[Equation]
ATP + Octadecanoic acid <=> Diphosphate + (Stearoyl)adenylate

[Compounds]
  ATP (C00002, C10H16N5O13P3)
  Diphosphate (C00013, H4P2O7)
  Octadecanoic acid (C01530, C18H36O2)
  (Stearoyl)adenylate (C22132, C28H48N5O8P)

[Enzymes]
  long-chain fatty acid adenylase/transferase FadD23 (EC 6.2.1.57)

[Comment]
  the first step of two-step reaction (see R12395, R12393+R12394)

[Cross-references]
  RHEA: 59211
